PROX1: innate immunity interactions
Curated in InnateDB. Organism: Homo sapiens.

CTBP2 interacts with PROX1 (physical association). coimmunoprecipitation, epithelial cell, embryonic kidney cell line, PMID 21988832; affinity chromatography technology, PMID 21988832
IFNG interacts with PROX1 (physical association; IFNG dna). chromatin immunoprecipitation assays, T cell, T-lymphocyte cell line, PMID 19160541
RORA interacts with PROX1 (physical association). two hybrid, PMID 15604093